Slc9a3 (MGI:MGI:105064)
Organism: Mus musculus
Type: Gene Ontology causal activity model

Annotated activities:
- Slc9a3 acts causally upstream of or within regulation of pH [direct assay: PMID 10666043]
- Slc9a3 acts causally upstream of or within sodium ion transport [direct assay: PMID 10666043]
- Slc9a3 has sodium:proton antiporter activity [direct assay: PMID 10666043]
Other statements:
- Slc9a3 (located in apical plasma membrane) [direct assay: PMID 12169661]
- Slc9a3 (located in vesicle) [direct assay: PMID 23863468]